Activated point mutants of FGFR2

Organism: Homo sapiens
Source: Reactome R-HSA-2033519

Parent pathway: FGFR2 mutant receptor activation

Autosomal dominant mutations in FGFR2 are associated with the development of a range of skeletal disorders including Beare-Stevensen cutis gyrata syndrome, Pfeiffer syndrome, Jackson-Weiss syndrome, Crouzon syndrome and Apert Syndrome (reveiwed in Burke, 1998; Webster and Donoghue 1997; Cunningham, 2007). Mutations that give rise to Crouzon, Jackson-Weiss and Pfeiffer syndromes tend to cluster in the third Ig-like domain of the receptor, either in exon IIIa (shared by the IIIb and the IIIc isoforms) or in the FGFR2c-specific exon IIIc. These mutations frequently involve creation or removal of a cysteine residue, leading to the formation of an unpaired cysteine residue that is thought to promote intramolecular dimerization and thus constitutive, ligand-independent activation (reviewed in Burke, 1998; Webster and Donoghue, 1997; Cunningham, 2007). Mutations in FGFR2 that give rise to Apert Syndrome cluster to the highly conserved Pro-Ser dipeptide in the IgII-Ig III linker; mutations in the paralogous residues of FGFR1 and 3 give rise to Pfeiffer and Muenke syndromes, respectively (Muenke, 1994; Wilkie, 1995; Bellus, 1996). Development of Beare-Stevensen cutis gyrata is associated with mutations in the transmembrane-proximal region of the receptor (Przylepa, 1996), and similar mutations in FGFR3 are linked to the development of thanatophoric dysplasia I (Tavormina, 1995a). These mutations all affect FGFR2 signaling without altering the intrinsic kinase activity of the receptor.
Activating point mutations have also been identified in FGFR2 in ~15% of endometrial cancers, as well as to a lesser extent in ovarian and gastric cancers (Dutt, 2008; Pollock, 2007; Byron, 2010; Jang, 2001). These mutations are found largely in the extracellular region and in the kinase domain of the receptor, and parallel activating mutations seen in autosomal dominant disorders described above.
Activating mutations in FGFR2 are thought to contribute to receptor activation through diverse mechanisms, including constitutive ligand-independent dimerization (Robertson, 1998), expanded range and affinity for ligand (Ibrahimi, 2004b; Yu, 2000) and enhanced kinase activity (Byron, 2008; Chen, 2007).
References, PMID: 17803937, 15282208, 20106510, 18552176, 17525745, 11325814, 7874169, 7719344, 17552943, 8841188, 11121055, 9539778, 8696350, 9538690, 7773297, 18757403, 9154000

Steps, following the curated links (steps without a link are placed after those that make their inputs):

Reaction 1: Dimerization of FGFR2 point mutants with enhanced kinase activity
Several missense mutations in the tyrosine kinase domain of FGFR2 have been identified in Crouzon syndrome and similar craniosynostosis disorders (Kan, 2002; Cunningham, 2007). The N549H and K660N mutations are paralogous to FGFR3 N540K and K650N/E mutations identified in hypochondroplasia and thanatophoric dysplasia II (Bellus, 2000). In FGFR3, these mutations have been demonstrated to have weak ligand-independent autophosphorylation and enhanced kinase activity mediated by disruption of a hydrogen-bonding network that holds the receptor in an inactive conformation (Chen, 2007; Bellus, 2000, Raffioni, 1998). Due to the highly conserved nature of these residues across all four FGF receptors, it is generally believed that these germline mutations in FGFR2 are also activating, though this remains to be demonstrated experimentally.
As further support of this notion, activating point mutations in the kinase domain of FGFR2 have also been identified in endometrial, uterine and cervical cancers (Pollock, 2007; Dutt, 2008), and in some cases have been shown to have enhanced kinase activity and to support anchorage-independent growth in NIH 3T3 cells (Dutt, 2008). Knockdown of N549K with short hairpin RNAs or the pan-FGFR inhibitor PD170734 inhibits cell survival in endometrial cancer cells lines, suggesting that FGFR2 activity is required for tumor cell survival (Dutt, 2008; Byron, 2008). Kinase-domain mutants show elevated levels of activity relative to the wild-type even in the absence of receptor phosphorylation, and although their kinase activity is further enhanced upon trans-autophosphorylation, the extent of this is less than that seen in the wild-type, suggesting that the mutant alleles are capable of of supporting ligand-independent activation (Chen, 2007)
Reaction: 2 FGFR2 mutants with enhanced kinase activity => FGFR2 mutant dimers with enhanced kinase activity
Compartment: plasma membrane
Where:
  FGFR2 mutants with enhanced kinase activity = any of FGFR2 K660N, FGFR2 N549K, FGFR2 N549H, FGFR2 K660E, FGFR2 K660M
  FGFR2 mutant dimers with enhanced kinase activity = any of FGFR2 K660N mutant dimer, FGFR2 N549K mutant dimer, FGFR2 N549H mutant dimer, FGFR2 K660E mutant dimer, FGFR2 K660M mutant dimer
  FGFR2 K660N mutant dimer = complex of 2 FGFR2 K660N
  FGFR2 N549K mutant dimer = complex of 2 FGFR2 N549K
  FGFR2 N549H mutant dimer = complex of 2 FGFR2 N549H
  FGFR2 K660E mutant dimer = complex of 2 FGFR2 K660E
  FGFR2 K660M mutant dimer = complex of 2 FGFR2 K660M
References, PMID: 17803937, 11055896, 18552176, 17525745, 18757403, 11781872, 17552943, 9857065
Leads to: step 2

Reaction 2: Autocatalytic phosphorylation of FGFR2 point mutants with enhanced kinase activity
Several missense mutations in the tyrosine kinase domain of FGFR2 have been identified in Crouzon syndrome and similar craniosynostosis disorders (Kan, 2002; Cunningham, 2007). The N549H and K660N mutations identified in FGFR2 in craniosynostosis disorders are paralogous to FGFR3 N540K and K650N/E mutations identified in hypochondroplasia and thanatophoric dysplasia II (Bellus, 2000). In FGFR3, these mutations have been demonstrated to have weak ligand-independent autophosphorylation and enhanced kinase activity mediated by disruption of a hydrogen-bonding network that holds the receptor in an inactive conformation (Chen, 2007; Bellus, 2000, Raffioni, 1998).
Characterization of FGFR2 proteins containing somatic mutations at these residues support the notion that they have elevated levels of kinase activity. FRS2 is constitutively phosphorylated in the FGFR2 N549K kinase mutant identified in endometrial tumors and knockdown of N549K with short hairpin RNAs or the pan-FGFR inhibitor PD170734 inhibits cell survival in endometrial cancer cells lines, suggesting that FGFR2 activity is required for tumor cell survival. FGFR2 knockdown also results in a significant decrease in the levels of phosphorylated Erk1/2 (Dutt, 2008; Byron, 2008; Pollock, 2007). Crystal structures of FGFR2 kinase mutants N549H and K650N show that the mutations disengage an 'auto-inhibitory brake' on the kinase domain of the receptor. Biochemically, the FGFR2 N549K and K660E mutants show elevated kinase activity relative to the unphosphorylated wild-type protein and have increased activity towards peptide substrates; this activity is stimulated upon receptor phosphorylation, but to a lesser extent than seen with the wild-type receptor (Chen, 2007).
Reaction: FGFR2 mutant dimers with enhanced kinase activity [plasma membrane] + 16 ATP [cytosol] => Activated FGFR2 mutants with enhanced kinase activity [plasma membrane] + 16 ADP [cytosol]
Catalyst: FGFR2 mutant dimers with enhanced kinase activity [plasma membrane], protein tyrosine kinase activity (EC 2.7.10.2)
Where:
  Activated FGFR2 mutants with enhanced kinase activity = any of Activated FGFR2 K660N mutant, Activated FGFR2 N549K mutant, Activated FGFR2 N549H mutant, Activated FGFR2 K660E mutant, Activated FGFR2 K660M mutant
  Activated FGFR2 K660N mutant = complex of 2 p-8Y-FGFR2 K660N
  p-8Y-FGFR2 K660N: with 8 x O4'-phospho-L-tyrosine
  Activated FGFR2 N549K mutant = complex of 2 p-8Y-FGFR2 N549K
  p-8Y-FGFR2 N549K: with 8 x O4'-phospho-L-tyrosine
  Activated FGFR2 N549H mutant = complex of 2 p-8Y-FGFR2 N549H
  p-8Y-FGFR2 N549H: with 8 x O4'-phospho-L-tyrosine
  Activated FGFR2 K660E mutant = complex of 2 p-8Y-FGFR2 K660E
  p-8Y-FGFR2 K660E: with 8 x O4'-phospho-L-tyrosine
  Activated FGFR2 K660M mutant = complex of 2 p-8Y-FGFR2 K660M
  p-8Y-FGFR2 K660M: with 8 x O4'-phospho-L-tyrosine
References, PMID: 17803937, 11055896, 18552176, 17525745, 18757403, 11781872, 17552943, 9857065

Reaction 3: FGFR2b mutants bind an expanded range of ligands
Apert sydrome is the most severe of the craniosynostosis syndromes and results almost entirely from two missense mutations in the conserved Ser252 and Pro253 residues in the IgII-IgIII linker of FGFR2 (Wilkie, 1995). These mutations affect both the 'b' and 'c' isoforms, although mutation in the FGFR2c isoform is believed to be more clinically relevant to the development of Apert syndrome (Lomri, 1998). More recently, the same mutations arising somatically have been identified in endometrial and ovarian cancer (Dutt, 2008; Byron, 2008; Pollock, 2007).
The IgII and IgIII domains and the intervening linker of the FGF receptor constitute a binding site for FGFs (Chellaiah, 1999; Stauber, 2000; Plotnikov, 1999). The epithelial isoform FGFR2b binds only to mesenchymally expressed ligands including FGF7 and FGF10 and does not respond to epithelial ligands FGF2, 4, 6, 8 and 9 (Ornitz, 1996). Introduction of the P252W and P252R mutations into FGFR2b allows the aberrant binding and activation by the epithelially expressed ligands FGF 2, 6 and 9, establishing an autocrine signaling loop in epithelial cells. These mutations also increase the binding affinity for the receptor's normal mesenchymal ligands 2- to 8-fold (Yu, 2000; Ibrahimi, 2004b). Based on biochemical and crystal studies, the mutations in the IgII-IgIII linker region are predicted to alter the hydrogen bonding network in this region and may change the conformation and thus the ligand-binding properties of the mutant receptors (Stauber, 2000).
Reaction: 2 FGFR2b mutants with enhanced ligand binding [plasma membrane] + HS [extracellular region] + 2 FGFR2b mutant-binding FGFs [extracellular region] => FGFR2b mutant dimers with enhanced ligand-binding bound to FGFs [plasma membrane]
Where:
  FGFR2b mutants with enhanced ligand binding = any of FGFR2-3 S252W, FGFR2-3 P253R
  HS = heparan sulfate
  FGFR2b mutant-binding FGFs = any of FGF2(143-288), FGF6, FGF9, FGFR2b-binding FGFs
  FGFR2b-binding FGFs = any of FGF1, FGF3, FGF7, FGF10, FGF22
  FGFR2b mutant dimers with enhanced ligand-binding bound to FGFs = complex of FGFR2b mutant dimers with enhanced ligand-binding, HS, 2 FGFR2b mutant-binding FGFs
  FGFR2b mutant dimers with enhanced ligand-binding = any of FGFR2b S252W mutant dimer, FGFR2b P253R mutant dimer
  FGFR2b S252W mutant dimer = complex of 2 FGFR2-3 S252W
  FGFR2b P253R mutant dimer = complex of 2 FGFR2-3 P253R
References, PMID: 10490103, 15282208, 10574949, 8663044, 20106510, 18552176, 17525745, 9502772, 10618369, 18757403, 7719344, 11121055
Leads to: step 4

Reaction 4: Autocatalytic phosphorylation of FGFR2b mutants with enhanced ligand binding
After aberrantly dimerizing in response to epithelially expressed ligands, FGFR2b S252W and P253R mutants are assumed to undergo transautophosphorylation analagous to both the wild-type receptor, although this has not been explicitly demonstrated. Transformation of NIH 3T3 cells with the FGFR2b S252W mutant confers anchorage independent growth and results in increased phosphorylation of FRS2 in a manner that depends on a functional kinase domain (Dutt, 2008). Knock-down or chemical inhibition of other FGFR2-activating mutations identified in endometrial cancer cells has been shown to cause cell death (Byron, 2008).
Reaction: FGFR2b mutant dimers with enhanced ligand-binding bound to FGFs [plasma membrane] + 16 ATP [cytosol] => 16 ADP [cytosol] + Activated FGFR2b mutants with enhanced ligand binding [plasma membrane]
Catalyst: FGFR2b mutant dimers with enhanced ligand-binding bound to FGFs [plasma membrane], protein tyrosine kinase activity (EC 2.7.10.2)
Where:
  Activated FGFR2b mutants with enhanced ligand binding = complex of p-8Y-FGFR2b dimers with enhanced ligand binding, HS, 2 FGFR2b mutant-binding FGFs
  p-8Y-FGFR2b dimers with enhanced ligand binding = any of p-8Y-FGFR2b P253R dimer, p-8Y-FGFR2b P252W dimer
  p-8Y-FGFR2b P253R dimer = complex of 2 p-8Y-FGFR2-3 P253R
  p-8Y-FGFR2-3 P253R: with O4'-phospho-L-tyrosine at 467, O4'-phospho-L-tyrosine at 587, O4'-phospho-L-tyrosine at 589, O4'-phospho-L-tyrosine at 657, O4'-phospho-L-tyrosine at 658, O4'-phospho-L-tyrosine at 734, O4'-phospho-L-tyrosine at 770, O4'-phospho-L-tyrosine at 780
  p-8Y-FGFR2b P252W dimer = complex of 2 p-8Y-FGFR2-3 S252W
  p-8Y-FGFR2-3 S252W: with O4'-phospho-L-tyrosine at 467, O4'-phospho-L-tyrosine at 587, O4'-phospho-L-tyrosine at 589, O4'-phospho-L-tyrosine at 657, O4'-phospho-L-tyrosine at 658, O4'-phospho-L-tyrosine at 734, O4'-phospho-L-tyrosine at 770, O4'-phospho-L-tyrosine at 780
References, PMID: 18552176, 18757403

Reaction 5: Dimerization of FGFR2 ligand-independent mutants
Point mutations in FGFR2 that are thought to promote ligand-independent dimerization in the context of autosomal bone development disorders have also been identified in endometrial, ovarian, gastric and lung cancer (Greenman, 2007; Dutt, 2008; Davies, 2005; Byron, 2008; Byron, 2010, Pollock, 2007). Although functional studies on these mutations in FGFR2 in cancer cell lines is limited - only the S267P mutation identified in gastric cancer has been demonstrated biochemically to undergo ligand-independent dimerization (Anderson, 1998) - characterization of paralogous mutations in FGFR3 as well as in other mutations that create unpaired cysteine residues in FGFR2 support the notion that these mutant receptors undergo aberrant intermolecular disulphide bond formation that results in constitutive activation (Galvin, 1996; Neilson and Friesel,1995; Robertson, 1998; d'Avis, 1998)
Reaction: 2 FGFR2 ligand-independent mutants => FGFR2 ligand-independent mutant dimers
Compartment: plasma membrane
Where:
  FGFR2 ligand-independent mutants = any of FGFR2 S267P, FGFR2-1 W290G, FGFR2-1 S372C, FGFR2-1 Y375C, FGFR2-3 S373C, FGFR2-3 Y376C mutant, FGFR2 W290C, FGFR2 L764Hfs*4, FGFR2b C382R
  FGFR2 L764Hfs*4: with Replacement of residues 764 to 766 by HNQ
  FGFR2 ligand-independent mutant dimers = any of FGFR2 S267P mutant dimer, FGFR2c W290G mutant dimer, FGFR2b S373C mutant dimer, FGFR2b Y376C mutant dimer, FGFR2 W290C mutant dimer, FGFR2c S372C mutant dimer, FGFR2c Y375C mutant dimer, FGFR2 L764fs*4STOP mutant dimer, FGFR2b C382R mutant dimer
  FGFR2 S267P mutant dimer = complex of 2 FGFR2 S267P
  FGFR2c W290G mutant dimer = complex of 2 FGFR2-1 W290G
  FGFR2b S373C mutant dimer = complex of 2 FGFR2-3 S373C
  FGFR2b Y376C mutant dimer = complex of 2 FGFR2-3 Y376C mutant
  FGFR2 W290C mutant dimer = complex of 2 FGFR2 W290C
  FGFR2c S372C mutant dimer = complex of 2 FGFR2-1 S372C
  FGFR2c Y375C mutant dimer = complex of 2 FGFR2-1 Y375C
  FGFR2 L764fs*4STOP mutant dimer = complex of 2 FGFR2 L764Hfs*4
  FGFR2b C382R mutant dimer = complex of 2 FGFR2b C382R
References, PMID: 17344846, 16140923, 8755573, 20106510, 18552176, 17525745, 18757403, 9700203, 8798788, 9438390, 9539778
Leads to: step 6

Reaction 6: Autocatalytic phosphorylation of FGFR2 ligand-independent mutants
FGFR2 S267P undergoes ligand-independent dimerization, and appears unable to stably bind FGF2 ligand under the conditions examined (Anderson, 1998). FGFR2b S373C and Y376C are paralogous to the FGFR3 S371C and Y373C mutations that are seen in thanatophoric dysplasia I (Rousseau, 1996; Tavormina, 1995a) and which have been shown to undergo spontaneous dimerization in the absence of ligand (d'Avis, 1998; Adar, 2002). Moreover, other FGFR2 mutations that introduce unpaired cysteine residues have been shown to support formation of intermolecular disulphide bonds (Galvin, 1996; Neilson and Friesel, 1995), supporting the notion that the FGFR2b S373C and Y376C mutants may promote spontaneous receptor dimerization and activation.
Reaction: FGFR2 ligand-independent mutant dimers [plasma membrane] + 16 ATP [cytosol] => 16 ADP [cytosol] + Activated FGFR2 ligand-independent mutants [plasma membrane]
Catalyst: FGFR2 ligand-independent mutant dimers [plasma membrane], protein tyrosine kinase activity (EC 2.7.10.2)
Where:
  Activated FGFR2 ligand-independent mutants = any of Activated FGFR2 S267C mutant, Activated FGFR2c W290G mutant, Activated FGFR2c S372C mutant, Activated FGFR2b S373C mutant, Activated FGFR2b S376C mutant, Activated FGFR2 W290C mutant, Activated FGFR2c Y375C mutant, Activated FGFR2 L764fs*4STOP mutant, Activated FGFR2b 382R mutant
  Activated FGFR2 S267C mutant = complex of 2 p-8Y-FGFR2 S267P
  p-8Y-FGFR2 S267P: with 8 x O4'-phospho-L-tyrosine
  Activated FGFR2c W290G mutant = complex of 2 p-8Y-FGFR2-1 W290G
  p-8Y-FGFR2-1 W290G: with O4'-phospho-L-tyrosine at 466, O4'-phospho-L-tyrosine at 586, O4'-phospho-L-tyrosine at 588, O4'-phospho-L-tyrosine at 656, O4'-phospho-L-tyrosine at 657, O4'-phospho-L-tyrosine at 733, O4'-phospho-L-tyrosine at 769, O4'-phospho-L-tyrosine at 779
  Activated FGFR2c S372C mutant = complex of 2 p-8Y-FGFR2-1 S372C
  p-8Y-FGFR2-1 S372C: with O4'-phospho-L-tyrosine at 466, O4'-phospho-L-tyrosine at 586, O4'-phospho-L-tyrosine at 588, O4'-phospho-L-tyrosine at 656, O4'-phospho-L-tyrosine at 657, O4'-phospho-L-tyrosine at 733, O4'-phospho-L-tyrosine at 769, O4'-phospho-L-tyrosine at 779
  Activated FGFR2b S373C mutant = complex of 2 p-8Y-FGFR2-3 S373C
  p-8Y-FGFR2-3 S373C: with O4'-phospho-L-tyrosine at 467, O4'-phospho-L-tyrosine at 587, O4'-phospho-L-tyrosine at 589, O4'-phospho-L-tyrosine at 657, O4'-phospho-L-tyrosine at 658, O4'-phospho-L-tyrosine at 734, O4'-phospho-L-tyrosine at 770, O4'-phospho-L-tyrosine at 780
  Activated FGFR2b S376C mutant = complex of 2 p-8Y-FGFR2-3 S376C
  p-8Y-FGFR2-3 S376C: with O4'-phospho-L-tyrosine at 467, O4'-phospho-L-tyrosine at 587, O4'-phospho-L-tyrosine at 589, O4'-phospho-L-tyrosine at 657, O4'-phospho-L-tyrosine at 658, O4'-phospho-L-tyrosine at 734, O4'-phospho-L-tyrosine at 770, O4'-phospho-L-tyrosine at 780
  Activated FGFR2 W290C mutant = complex of 2 p-8Y-FGFR2 W290C
  p-8Y-FGFR2 W290C: with 8 x O4'-phospho-L-tyrosine
  Activated FGFR2c Y375C mutant = complex of 2 p-8Y-FGFR2-1 Y375C
  p-8Y-FGFR2-1 Y375C: with O4'-phospho-L-tyrosine at 466, O4'-phospho-L-tyrosine at 586, O4'-phospho-L-tyrosine at 588, O4'-phospho-L-tyrosine at 656, O4'-phospho-L-tyrosine at 657, O4'-phospho-L-tyrosine at 733, O4'-phospho-L-tyrosine at 769, O4'-phospho-L-tyrosine at 779
  Activated FGFR2 L764fs*4STOP mutant = complex of 2 p-8Y-FGFR2(22-764)
  p-8Y-FGFR2(22-764): with 8 x O4'-phospho-L-tyrosine, Replacement of residues 764 to 766 by HNQ
  Activated FGFR2b 382R mutant = complex of 2 p-8Y-FGFR2b C382R
  p-8Y-FGFR2b C382R: with O4'-phospho-L-tyrosine at 467, O4'-phospho-L-tyrosine at 587, O4'-phospho-L-tyrosine at 589, O4'-phospho-L-tyrosine at 657, O4'-phospho-L-tyrosine at 658, O4'-phospho-L-tyrosine at 734, O4'-phospho-L-tyrosine at 770, O4'-phospho-L-tyrosine at 780
References, PMID: 7647778, 8755573, 12009017, 7773297, 9700203, 8798788, 9438390

Reaction 7: FGFR2c mutants bind an expanded range of ligands
Mutations in the highly conserved Pro-Ser dipeptide repeat of FGFR2 have been identified both in Apert syndrome and in endometrial and ovarian cancers (Wilkie, 1995; Dutt, 2008; Pollock, 2007; Byron, 2010). Missense S252W or P253R mutations affect both the 'b' and 'c' isoforms, although mutation in the FGFR2c isoform is believed to be more clinically relevant to the development of Apert syndrome (Lomri, 1998). In the context of endometrial cancer, these mutations are mutually exclusive with KRAS mutations, but are associated at high frequency with PTEN mutations (Byron, 2008). The S252W and P253R mutations allow the receptor to bind to an expanded range of ligands, such that the mesenchymal splice form (FGFR2c) is anomalously activated by the mesenchymal ligands FGF7 and FGF10, establishing an autocrine signaling loop. These mutations also increase the binding affinity for the receptor's normal epithelial ligands 2- to 8-fold (Yu, 2000; Ibrahimi, 2004b). Based on biochemical and crystal studies, the mutations in the IgII-IgIII linker region are predicted to alter the hydrogen bonding network in this region and may change the conformation and thus the ligand-binding properties of the mutant receptors (Stauber, 2000).
Reaction: FGFR2c mutant binding FGFs [extracellular region] + HS [extracellular region] + 2 FGFR2c mutants with enhanced ligand binding [plasma membrane] => FGFR2c mutant dimers with enhanced ligand-binding bound to FGFs [plasma membrane]
Where:
  FGFR2c mutant binding FGFs = any of FGFR2c-binding FGFs, FGF7, FGF10
  FGFR2c-binding FGFs = any of FGF1, FGF2(143-288), FGF4, FGF5-1, FGF6, FGF8-1, FGF9, FGF16, FGF17-1, FGF18, FGF20, GalNAc-T178-FGF23(25-251)
  GalNAc-T178-FGF23(25-251): with O-(N-acetylamino)galactosyl-L-threonine at 178
  FGFR2c mutants with enhanced ligand binding = any of FGFR2-1 S252W mutant, FGFR2-1 P253R, FGFR2-1 A315S, FGFR2-1 A314D mutant, FGFR2-1 A315T, FGFR2-1 A314S mutant
  FGFR2c mutant dimers with enhanced ligand-binding bound to FGFs = complex of FGFR2c mutant dimers with enhanced ligand-binding, FGFR2c mutant binding FGFs, HS
  FGFR2c mutant dimers with enhanced ligand-binding = any of FGFR2c S252W mutant dimer, FGFR2c P253R mutant dimer, FGFR2c A315S mutant dimer, FGFR2c A314S mutant dimer, FGFR2c A314D mutant dimer, FGFR2c A315T mutant dimer
  FGFR2c S252W mutant dimer = complex of 2 FGFR2-1 S252W mutant
  FGFR2c P253R mutant dimer = complex of 2 FGFR2-1 P253R
  FGFR2c A315S mutant dimer = complex of 2 FGFR2-1 A315S
  FGFR2c A314S mutant dimer = complex of 2 FGFR2-1 A314S mutant
  FGFR2c A314D mutant dimer = complex of 2 FGFR2-1 A314D mutant
  FGFR2c A315T mutant dimer = complex of 2 FGFR2-1 A315T
References, PMID: 15282208, 20106510, 18552176, 17525745, 9502772, 10618369, 18757403, 7719344, 11121055
Leads to: step 8

Reaction 8: Autocatalytic phosphorylation of FGFR2c mutants with enhanced ligand binding
After aberrantly dimerizing in response to mesenchymally expressed ligands, FGFR2c S252W and P253R mutants are assumed to undergo transautophosphorylation analagous to the wild-type receptor, although this has not been explicitly demonstrated. Knock-down or chemical inhibition of other FGFR2-activating mutations identified in endometrial cancer cells has been shown to cause cell death (Byron, 2008).
Reaction: FGFR2c mutant dimers with enhanced ligand-binding bound to FGFs [plasma membrane] + 16 ATP [cytosol] => Activated FGFR2c mutants with enhanced ligand-binding [plasma membrane] + 16 ADP [cytosol]
Catalyst: FGFR2c mutant dimers with enhanced ligand-binding bound to FGFs [plasma membrane], protein tyrosine kinase activity (EC 2.7.10.2)
Where:
  Activated FGFR2c mutants with enhanced ligand-binding = complex of FGFR2c mutant binding FGFs, p-8Y-FGFR2c mutant dimers with enhanced ligand-binding, HS
  p-8Y-FGFR2c mutant dimers with enhanced ligand-binding = any of p-8Y-FGFR2c S252W dimer, p-8Y-FGFR2c P253R dimer, p-8Y-FGFR2c A315S dimer, p-8Y-FGFR2c A314S dimer, p-8Y-FGFR2c A315T dimer, p-8Y-FGFR2c A314D dimer
  p-8Y-FGFR2c S252W dimer = complex of 2 p-8Y-FGFR2-1 S252W
  p-8Y-FGFR2-1 S252W: with O4'-phospho-L-tyrosine at 466, O4'-phospho-L-tyrosine at 586, O4'-phospho-L-tyrosine at 588, O4'-phospho-L-tyrosine at 656, O4'-phospho-L-tyrosine at 657, O4'-phospho-L-tyrosine at 733, O4'-phospho-L-tyrosine at 769, O4'-phospho-L-tyrosine at 779
  p-8Y-FGFR2c P253R dimer = complex of 2 p-8Y-FGFR2-1 P253R
  p-8Y-FGFR2-1 P253R: with O4'-phospho-L-tyrosine at 466, O4'-phospho-L-tyrosine at 586, O4'-phospho-L-tyrosine at 588, O4'-phospho-L-tyrosine at 656, O4'-phospho-L-tyrosine at 657, O4'-phospho-L-tyrosine at 733, O4'-phospho-L-tyrosine at 769, O4'-phospho-L-tyrosine at 779
  p-8Y-FGFR2c A315S dimer = complex of 2 p-8Y-FGFR2-1 A315S mutant
  p-8Y-FGFR2-1 A315S mutant: with O4'-phospho-L-tyrosine at 466, O4'-phospho-L-tyrosine at 586, O4'-phospho-L-tyrosine at 588, O4'-phospho-L-tyrosine at 656, O4'-phospho-L-tyrosine at 657, O4'-phospho-L-tyrosine at 733, O4'-phospho-L-tyrosine at 769, O4'-phospho-L-tyrosine at 779
  p-8Y-FGFR2c A314S dimer = complex of 2 p-8Y-FGFR2c A314S mutant
  p-8Y-FGFR2c A314S mutant: with O4'-phospho-L-tyrosine at 466, O4'-phospho-L-tyrosine at 586, O4'-phospho-L-tyrosine at 588, O4'-phospho-L-tyrosine at 656, O4'-phospho-L-tyrosine at 657, O4'-phospho-L-tyrosine at 733, O4'-phospho-L-tyrosine at 769, O4'-phospho-L-tyrosine at 779
  p-8Y-FGFR2c A315T dimer = complex of 2 p-8Y-FGFR2-1 A315T
  p-8Y-FGFR2-1 A315T: with O4'-phospho-L-tyrosine at 466, O4'-phospho-L-tyrosine at 586, O4'-phospho-L-tyrosine at 588, O4'-phospho-L-tyrosine at 656, O4'-phospho-L-tyrosine at 657, O4'-phospho-L-tyrosine at 733, O4'-phospho-L-tyrosine at 769, O4'-phospho-L-tyrosine at 779
  p-8Y-FGFR2c A314D dimer = complex of 2 p-8Y-FGFR2c A314D
  p-8Y-FGFR2c A314D: with O4'-phospho-L-tyrosine at 466, O4'-phospho-L-tyrosine at 586, O4'-phospho-L-tyrosine at 588, O4'-phospho-L-tyrosine at 656, O4'-phospho-L-tyrosine at 657, O4'-phospho-L-tyrosine at 733, O4'-phospho-L-tyrosine at 769, O4'-phospho-L-tyrosine at 779
References, PMID: 18757403

Reaction 9: FP-1039 acts as a ligand-trap for FGFR2b-binding ligands in endometrial cancer
FP-1039 is a soluble fusion protein consisting of the extracellular region of FGFR1c bound to the Fc region of human IgG1. It is capable of binding to a wide range of FGF ligands and thereby prevents activation of multiple FGF receptors. FP-1039 is in Phase I clinical trials in solid malignancies and in Phase II trials for patients with endometrial cancers harbouring the activating mutations S252W and P253R (reviewed in Wesche, 2011).
Reaction: FP-1039 (11581) + FGFR2b mutant-binding FGFs => FGFR2b mutant-binding FGFs:FP-1039
Compartment: extracellular region
Where:
  FGFR2b mutant-binding FGFs:FP-1039 = complex of FP-1039 (11581), FGFR2b mutant-binding FGFs
References, PMID: 21711248

Reaction 10: Point mutants of FGFR2 bind and are inactivated by tyrosine kinase inhibitors
FGFR2 is inhibited by a range of in vitro tyrosine kinase inhibitors, including PD170734 and SU5402 (reviewed in Greulich and Pollock, 2010; Wesche, 2011). In addition, there are a number of FGFR2 inhibitors currently in clinical trials that for treatment of solid malignancies (http://ClinicalTrials.gov).
Reaction: 2 Tyrosine kinase inhibitors of FGFR2 mutants [cytosol] + FGFR2 point mutant dimers [plasma membrane] => FGFR2 point mutant dimers:TKIs [plasma membrane]
Where:
  Tyrosine kinase inhibitors of FGFR2 mutants = any of AZD4547, E7080, PD173074, E3810, SU5402, BGJ398, GW 78603
  AZD4547 = AZD4547 [Guide to Pharmacology:7707]
  E7080 = lenvatinib [Guide to Pharmacology:7426]
  PD173074 = PD173074 [Guide to Pharmacology:5037]
  E3810 = lucitanib [Guide to Pharmacology:7649]
  SU5402 = SU5402 [PubChem Compound:5289418]
  BGJ398 = BGJ-398 [Guide to Pharmacology:7877]
  GW 78603 = pazopanib [Guide to Pharmacology:5698]
  FGFR2 point mutant dimers = any of FGFR2 ligand-independent mutant dimers, FGFR2b mutant dimers with enhanced ligand-binding bound to FGFs, FGFR2c mutant dimers with enhanced ligand-binding bound to FGFs, FGFR2 mutant dimers with enhanced kinase activity
  FGFR2 point mutant dimers:TKIs = complex of 2 Tyrosine kinase inhibitors of FGFR2 mutants, FGFR2 point mutant dimers
References, PMID: 21711248, 21367659

Members (18): 11581, FGF1, FGF10, FGF16, FGF17, FGF18, FGF2, FGF20, FGF22, FGF23, FGF3, FGF4, FGF5, FGF6, FGF7, FGF8, FGF9, FGFR2